Organism: Vibrio cholerae serotype O1 (strain ATCC 39315 / El Tor Inaba N16961)

Sub-pathway: N-formimidoyl-L-glutamate from L-histidine
Step 1 of 3: Histidine ammonia-lyase, gene hutH (VC_1202), UniProt Q9KSQ4, EC 4.3.1.3
  L-histidine = trans-urocanate + NH4(+) [RHEA:21232]
  Location: Cytoplasm
  Evidence for the pathway: by sequence model
Step 2 of 3: Urocanate hydratase, gene hutU (VC_1203), UniProt Q9KSQ3, EC 4.2.1.49
  4-imidazolone-5-propanoate = trans-urocanate + H2O [RHEA:13101]
  Cofactors: NAD(+)
  Location: Cytoplasm
  Function: Catalyzes the conversion of urocanate to 4-imidazolone-5-propionate.
  Evidence for the pathway: by sequence model
Step 3 of 3: Imidazolonepropionase, gene hutI (VC_1205), UniProt Q9KSQ1, EC 3.5.2.7
  4-imidazolone-5-propanoate + H2O = N-formimidoyl-L-glutamate [RHEA:23660]
  Cofactors: Zn(2+), Fe(3+)
  Location: Cytoplasm
  Function: Catalyzes the hydrolytic cleavage of the carbon-nitrogen bond in imidazolone-5-propanoate to yield N-formimidoyl-L-glutamate. It is the third step in the universal histidine degradation pathway.
  Evidence for the pathway: by sequence model

Sub-pathway: L-glutamate from N-formimidoyl-L-glutamate (hydrolase route)
Step 1 of 1: Formimidoylglutamase, gene hutG (VC_1204), UniProt Q9KSQ2, EC 3.5.3.8
  N-formimidoyl-L-glutamate + H2O = formamide + L-glutamate [RHEA:22492]
  Cofactors: Mn(2+)
  Function: Catalyzes the conversion of N-formimidoyl-L-glutamate to L-glutamate and formamide.
  Evidence for the pathway: by sequence model

Pathway: L-histidine degradation into L-glutamate (amino-acid degradation) in Vibrio cholerae serotype O1 (strain ATCC 39315 / El Tor Inaba N16961).
